SynGO synapse annotation of Slc6a9
GO-CAM causal activity model. Organism: Rattus norvegicus.
Rationale: Immunohistochemical analysis of GlyT1 expression in neurons. Figure 6 A-F: Pre-embedding immunogold staining of GLYT1 in the hippocampus the neocortex, and the spinal cord. Figure 6 G-I, K: Post-embedding immunogold of GLYT1 in the dentate gyrus and the molecular layer of the cerebellum. The profiles show localization in both the pre- and postsynaptic compartments, as well as in glial processes. Figure 6G shows post-embedding immunogold staining for GLYT1 at the post synaptic density. Figure 6J shows double post-embedding immunogold labeling for GLYT1 and NMDAR in the hippocampus, and demonstrates colocalization at the postsynaptic density. 2/7/2017 Pim - Based on the known transmembrane topology of the protein, the "integral component of ... membrane" term was chosen.. Experimental description: "Localization of the GLYT1 glycine transporter at glutamatergic synapses in the rat brain"
Gene products: Slc6a9

Annotated activities:
1. activity of Slc6a9 [electron microscopy, immunodetection assay: PMID 15749988]
   occurs in: postsynaptic membrane (part of neocortex) [PMID 15749988]
2. activity of Slc6a9 [electron microscopy, immunodetection assay: PMID 15749988]
   occurs in: postsynaptic membrane (part of hippocampal mossy fiber to CA3 synapse) [PMID 15749988]
3. activity of Slc6a9 [electron microscopy, immunodetection assay: PMID 15749988]
   occurs in: postsynaptic membrane (part of parallel fiber to Purkinje cell synapse) [PMID 15749988]